Regulon: IscR regulon
Species: Azoarcus sp. EbN1
Database: RegPrecise 3
Biological process: Iron-sulfur cluster biogenesis
Effector: Iron-sulfur cluster redox state
Regulator family: Rrf2
Regulator locus tag: ebA6404
Regulog: IscR - Various betaproteobacteria
Regulator type: Transcription factor
Regulation mode: activator (repressor)
Size: 11 genes in 3 operons
Method: comparative genomics reconstruction; positions are relative to the first gene's start codon

Regulated operons:
- iscR-iscS1-iscS2-iscU-iscA-hscB-hscA-fdx-yfhJ. Sites: GTAGTTGACCGATTTTGTCGGGTTA at -91 (score 5.6); ATAGTCGAGTGAAACGTTCGGGTAT at -63 (score 5.8). Genes: iscR (ebA6404): Iron-sulfur cluster regulator IscR; iscS1 (ebA6402): Cysteine desulfurase (EC 2.8.1.7), IscS subfamily; iscS2 (ebA6401): Cysteine desulfurase (EC 2.8.1.7), IscS subfamily; iscU (ebA6400): Iron-sulfur cluster assembly scaffold protein IscU; iscA (ebB230): Iron binding protein IscA for iron-sulfur cluster assembly; hscB (ebA6397): Chaperone protein HscB; hscA (ebA6396): Chaperone protein HscA; fdx (ebB229): ferredoxin, 2Fe-2S type, ISC system; yfhJ (ebA6395): putative Fe-S cluster assembly protein.
- cysE. Site: AAACCCGACTAAACTAGTCGGGAAT at -62 (score 5.8). Genes: cysE (ebA6405): Serine acetyltransferase (EC 2.3.1.30).
- ydhD. Site: TTACCCGACTGAAACACTCAACTTT at -39 (score 5.2). Genes: ydhD (ebA1175): Probable monothiol glutaredoxin ydhD.
